Relations of Homo sapiens OBSL1 in Comparative Toxicogenomics Database, through Pathway Commons
Gene-to-gene relations here were derived automatically, often by joining two papers through a shared chemical. They need not mean that one gene acts on the other.

OBSL1 has its expression controlled by INS [PMID 28628672]; NOG [PMID 27188386].
OBSL1 is affected by 17beta-estradiol [PMID 22574217]; 3-isobutyl-1-methyl-7H-xanthine [PMID 28628672]; 4,4'-sulfonyldiphenol [PMID 28628672]; Arsenic Trioxide [PMID 15761015]; Copper [PMID 20971185]; FR900359 [PMID 37730182]; N(alpha)-methyl-L-tryptophan [PMID 31054353]; Resveratrol [PMID 23557933]; Selenium [PMID 19244175]; acrylamide [PMID 28959563, 32763439]; aldehyde [PMID 25014914]; avobenzone [PMID 31016361]; benzo[a]pyrene [PMID 27901495]; benzo[a]pyrene diol epoxide I [PMID 20018196]; bisphenol A [PMID 30816183, 30903817, 37567409]; bisphenol F [PMID 28628672]; butanal [PMID 26079696]; cisplatin [PMID 25270620, 27594783]; cobalt dichloride [PMID 19376846]; copper(II) oxide [PMID 22077320]; coumarin [PMID 35688186]; coumestrol [PMID 19167446]; cyclosporin A [PMID 25562108]; dexamethasone [PMID 28628672]; dorsomorphin [PMID 27188386].
OBSL1 is affected by entinostat [PMID 27188386]; glycidyl methacrylate [PMID 36641056]; indometacin [PMID 28628672]; methylmercury chloride [PMID 28001369]; nickel atom [PMID 24768652, 25583101]; p-chloromercuribenzoic acid [PMID 27188386]; paracetamol [PMID 21420995, 22230336, 29067470, 33387578]; pentanal [PMID 26079696]; propanal [PMID 26079696]; rifampicin [PMID 24552687]; rotenone [PMID 29955902]; silicon dioxide [PMID 25895662]; tert-butyl hydroperoxide [PMID 15336504]; thimerosal [PMID 27188386]; urethane [PMID 28818685]; valproic acid [PMID 19101580, 23179753, 25979313, 27188386, 28001369, 29154799]; vorinostat [PMID 27188386].